References for The Helically Folded Ionic Nanopores (HF-INP) Family (TC 1.D.324)
============================================================

Zhang, L., J. Tian, Z. Lin, and Z. Dong. (2024). Efficient Sodium Transmembrane Permeation through Helically Folded Nanopores with Natural Channel-Like Ion Selectivity. J. Am. Chem. Soc. 146: 8500-8507.